Bifunctional coenzyme A synthase (COASY, UniProt Q13057)

Organism: Homo sapiens
EC: 2.7.7.3; 2.7.1.24

Reactions catalysed
Pantetheine 4'-phosphate + Adenosine triphosphate => Dephospho-CoA + Pyrophosphate
Adenosine triphosphate + Dephospho-CoA => Adenosine diphosphate + Coenzyme A

Function
Bifunctional enzyme that catalyzes the fourth and fifth sequential steps of CoA biosynthetic pathway. The fourth reaction is catalyzed by the phosphopantetheine adenylyltransferase, coded by the coaD domain; the fifth reaction is catalyzed by the dephospho-CoA kinase, coded by the coaE domain. May act as a point of CoA biosynthesis regulation.